Data on one enzyme class from the literature (BRENDA) (part 4 of 17)
Reaction: Hydrolysis of four peptide bonds in the viral precursor polyprotein, commonly with Asp or Glu in the P6 position, Cys or Thr in P1 and Ser or Ala in P1'
Inhibitors (-) in Hepacivirus C: Suc-L-Asp-D-Glu-L-Leu-L-Ile-L-(cyclohexyl)Ala-1-aminocyclopropane-1-carboxylic acid [Johansson 2003]; Suc-L-Asp-D-Glu-L-Leu-L-Ile-L-(cyclohexyl)Ala-1-aminocyclopropane-1-carboxylic acid-COOH [Johansson 2003]; Suc-L-Asp-D-Glu-L-Leu-L-Ile-L-(cyclohexyl)Ala-1-aminocyclopropane-1-carboxylic acid-NHSO2Ph [Johansson 2003]; Suc-L-Asp-D-Glu-L-Leu-L-Ile-L-(cyclohexyl)Ala-L-2-aminovaleryl-NHSO2Ph [Johansson 2003]; Suc-L-Asp-D-Glu-L-Leu-L-Ile-L-(cyclohexyl)Ala-L-aminobutyryl ((S)-2-amino-butanoyl)-C2F5 [Johansson 2003]; Suc-L-Asp-D-Glu-L-Leu-L-Ile-L-(cyclohexyl)Ala-L-Cys-OH [Johansson 2003]; (3R)-2-[2-[(tert-butylcarbamoyl)amino]-3,3-dimethylbutanoyl]-N-[1-(cyclobutylmethyl)-3-[(2-[[(1S)-2-(dimethylamino)-2-oxo-1-phenylethyl]amino]-2-oxoethyl)amino]-2,3-dioxopropyl]-2-azabicyclo[2.2.1]heptane-3-carboxamide (comparison of binding affinity with human neutrophil elastase, selectivity of 420) [Venkatraman 2006]; (3R)-2-[2-[(tert-butylcarbamoyl)amino]-3,3-dimethylbutanoyl]-N-[1-(cyclopropylmethyl)-3-[(2-[[(1S)-2-(dimethylamino)-2-oxo-1-phenylethyl]amino]-2-oxoethyl)amino]-2,3-dioxopropyl]-2-azabicyclo[2.2.1]heptane-3-carboxamide (comparison of binding affinity with human neutrophil elastase, selectivity of 35) [Venkatraman 2006]; (3R)-2-[[(tert-butylcarbamoyl)amino](cyclohexyl)acetyl]-N-[1-(cyclobutylmethyl)-3-[(2-[[(1S)-2-(dimethylamino)-2-oxo-1-phenylethyl]amino]-2-oxoethyl)amino]-2,3-dioxopropyl]-2-azabicyclo[2.2.1]heptane-3-carboxamide [Venkatraman 2006]; (3R)-2-[[(tert-butylcarbamoyl)amino](cyclohexyl)acetyl]-N-[1-(cyclopropylmethyl)-3-[(2-[[(1S)-2-(dimethylamino)-2-oxo-1-phenylethyl]amino]-2-oxoethyl)amino]-2,3-dioxopropyl]-2-azabicyclo[2.2.1]heptane-3-carboxamide [Venkatraman 2006]; tert-butyl (1-cyclohexyl-2-[(3R)-3-[(1-[[(2-[[(1S)-2-(dimethylamino)-2-oxo-1-phenylethyl]amino]-2-oxoethyl)amino](oxo)acetyl]pentyl)carbamoyl]-2-azabicyclo[2.2.1]hept-2-yl]-2-oxoethyl)carbamate [Venkatraman 2006]; tert-butyl (1-[[(3R)-3-([1-(2-cyclobutylethyl)-3-[(2-[[(1S)-2-(dimethylamino)-2-oxo-1-phenylethyl]amino]-2-oxoethyl)amino]-2,3-dioxopropyl]carbamoyl)-2-azabicyclo[2.2.1]hept-2-yl]carbonyl]-2,2-dimethylpropyl)carbamate (non-preferred name) [Venkatraman 2006]; tert-butyl (1-[[(3R)-3-([1-(cyclopropylmethyl)-3-[(2-[[(1S)-2-(dimethylamino)-2-oxo-1-phenylethyl]amino]-2-oxoethyl)amino]-2,3-dioxopropyl]carbamoyl)-2-azabicyclo[2.2.1]hept-2-yl]carbonyl]-2,2-dimethylpropyl)carbamate (non-preferred name) [Venkatraman 2006]; tert-butyl [1-([(3R)-3-[(1-[[(2-[[(1S)-2-(dimethylamino)-2-oxo-1-phenylethyl]amino]-2-oxoethyl)amino](oxo)acetyl]-4-methylpentyl)carbamoyl]-2-azabicyclo[2.2.1]hept-2-yl]carbonyl)-2,2-dimethylpropyl]carbamate (non-preferred name) [Venkatraman 2006]
Inhibitors (-) in Hepacivirus C: tert-butyl [1-([(3R)-3-[(1-[[(2-[[(1S)-2-(dimethylamino)-2-oxo-1-phenylethyl]amino]-2-oxoethyl)amino](oxo)acetyl]pentyl)carbamoyl]-2-azabicyclo[2.2.1]hept-2-yl]carbonyl)-2,2-dimethylpropyl]carbamate [Venkatraman 2006]; tert-butyl [1-cyclohexyl-2-[(3R)-3-([1-(cyclopropylmethyl)-3-[(2-[[(1S)-2-(dimethylamino)-2-oxo-1-phenylethyl]amino]-2-oxoethyl)amino]-2,3-dioxopropyl]carbamoyl)-2-azabicyclo[2.2.1]hept-2-yl]-2-oxoethyl]carbamate [Venkatraman 2006]; tert-butyl [2-[(3R)-3-([1-(cyclobutylmethyl)-3-[(2-[[(1S)-2-(dimethylamino)-2-oxo-1-phenylethyl]amino]-2-oxoethyl)amino]-2,3-dioxopropyl]carbamoyl)-2-azabicyclo[2.2.1]hept-2-yl]-1-cyclohexyl-2-oxoethyl]carbamate [Venkatraman 2006]; BILN 2061 [Lin 2005, Baeck 2007, Massariol 2010, Thibeault 2009]; VX-950 [Lin 2005, Liverton 2010]; (4R)-4-([(2S)-2-acetamido-3-carboxypropanoyl]amino)-5-([(2R,3S)-1-([(2S)-1-[(2S,4R)-4-(benzyloxy)-2-(2-([(1S)-1-(4-bromophenyl)ethyl]carbamoyl)-2-propylhydrazinecarbonyl)pyrrolidin-1-yl]-3-methyl-1-oxobutan-2-yl]amino)-3-methyl-1-oxopentan-2-yl]amino)-5-oxopentanoic acid (noncovalent binding to enzyme active site, 50% inhibition at 0.000072 mM) [Bailey 2004]; (4R)-4-([(2S)-2-acetamido-3-carboxypropanoyl]amino)-5-([(2R,3S)-1-([(2S)-1-[(2S,4R)-4-(benzyloxy)-2-(2-([(1S)-2,3-dihydro-1H-inden-1-yl]carbamoyl)-2-propylhydrazinecarbonyl)pyrrolidin-1-yl]-3-methyl-1-oxobutan-2-yl]amino)-3-methyl-1-oxopentan-2-yl]amino)-5-oxopentanoic acid (noncovalent binding to enzyme active site, 50% inhibition at 0.0001 mM) [Bailey 2004]; (4R)-4-([(2S)-2-acetamido-3-carboxypropanoyl]amino)-5-([(2R,3S)-1-([(2S)-1-[(2S,4R)-4-(benzyloxy)-2-(2-butyl-2-([(1S)-1-phenylethyl]carbamoyl)hydrazinecarbonyl)pyrrolidin-1-yl]-3-methyl-1-oxobutan-2-yl]amino)-3-methyl-1-oxopentan-2-yl]amino)-5-oxopentanoic acid (noncovalent binding to enzyme active site, 50% inhibition at 0.000099 mM, over 400fold selectivity for enzyme over human leukocyte elastase) [Bailey 2004]; (4R)-4-([(2S)-2-acetamido-3-carboxypropanoyl]amino)-5-([(2S,3S)-1-([(2S)-1-[(2S,4R)-4-(benzyloxy)-2-(2-ethyl-2-([(1S)-1-phenylethyl]carbamoyl)hydrazinecarbonyl)pyrrolidin-1-yl]-3-methyl-1-oxobutan-2-yl]amino)-3-methyl-1-oxopentan-2-yl]amino)-5-oxopentanoic acid (noncovalent binding to enzyme active site, 50% inhibition at 0.000085 mM) [Bailey 2004]; (4R)-4-[[(2S)-2-(acetylamino)-3-carboxypropanoyl]amino]-5-[(1-[[(1R)-1-([(2S,4R)-4-(benzyloxy)-2-[(2-[[(1S)-1-phenylethyl]carbamoyl]-2-propylhydrazino)carbonyl]pyrrolidin-1-yl]carbonyl)-2-methylpropyl]carbamoyl]-2-methylbutyl)amino]-5-oxopentanoic acid (noncovalent binding to enzyme active site, 50% inhibition at 0.000078 mM) [Bailey 2004]
Inhibitors (-) in Hepacivirus C: N-(cyclohexylacetyl)-3-methyl-L-valyl-(4R)-N-[(1S,2R)-1-carboxy-2-ethenylcyclopropyl]-4-[(7-methoxy-2-phenylquinolin-4-yl)oxy]-L-prolinamide (50% inhibition at 0.000037 mM) [Llinas-Brunet 2004]; N-(cyclohexylcarbamoyl)-3-methyl-L-valyl-(4R)-N-[(1S,2R)-1-carboxy-2-ethenylcyclopropyl]-4-[(7-methoxy-2-phenylquinolin-4-yl)oxy]-L-prolinamide (50% inhibition at 0.000009 mM) [Llinas-Brunet 2004]; N-(cyclopentylcarbamoyl)-3-methyl-L-valyl-(4R)-N-[(1S,2R)-1-carboxy-2-ethenylcyclopropyl]-4-[(7-methoxy-2-phenylquinolin-4-yl)oxy]-L-prolinamide (50% inhibition at 0.000005 mM) [Llinas-Brunet 2004]; N-(tert-butoxycarbonyl)-3-methyl-L-valyl-(4R)-4-[[7-(acetylamino)-2-phenylquinolin-4-yl]oxy]-N-[(1S,2R)-1-carboxy-2-ethenylcyclopropyl]-L-prolinamide (50% inhibition at 0.000029 mM) [Llinas-Brunet 2004]; N-(tert-butoxycarbonyl)-3-methyl-L-valyl-(4R)-N-[(1S,2R)-1-carboxy-2-ethenylcyclopropyl]-4-[(7-methoxy-2-phenylquinolin-4-yl)oxy]-L-prolinamide (50% inhibition at 0.000029 mM) [Llinas-Brunet 2004]; N-(tert-butylcarbamoyl)-3-methyl-L-valyl-(4R)-N-[(1S,2R)-1-carboxy-2-ethenylcyclopropyl]-4-[(7-methoxy-2-phenylquinolin-4-yl)oxy]-L-prolinamide (50% inhibition at 0.000008 mM) [Llinas-Brunet 2004]; N-acetyl-L-alpha-aspartyl-N-[(1S)-2-[[(1S)-1-([(2S,4R)-2-[[(1S,2R)-1-carboxy-2-ethenylcyclopropyl]carbamoyl]-4-[(2-phenylquinolin-4-yl)oxy]pyrrolidin-1-yl]carbonyl)-2,2-dimethylpropyl]amino]-1-cyclohexyl-2-oxoethyl]-D-alpha-glutamine [Llinas-Brunet 2004]; N-[(2S)-2-(acetylamino)-2-cyclohexylacetyl]-3-methyl-L-valyl-(4R)-N-[(1S,2R)-1-carboxy-2-ethenylcyclopropyl]-4-[(7-methoxy-2-phenylquinolin-4-yl)oxy]-L-prolinamide (50% inhibition at 0.000001 mM) [Llinas-Brunet 2004]; N-[(2S)-2-(acetylamino)-2-cyclohexylacetyl]-L-valyl-(4R)-N-[(1S,2R)-1-carboxy-2-ethenylcyclopropyl]-4-[(2-phenylquinolin-4-yl)oxy]-L-prolinamide (50% inhibition at 0.000013 mM, no inhibition of human leukocyte elastase, cathepsin B) [Llinas-Brunet 2004]; N-[(2S)-2-(acetylamino)-2-cyclohexylacetyl]-L-valyl-(4R)-N-[(1S,2R)-1-carboxy-2-ethenylcyclopropyl]-4-[(6-methoxy-2-phenylquinolin-4-yl)oxy]-L-prolinamide (50% inhibition at 0.000041 mM) [Llinas-Brunet 2004]; N-[(2S)-2-(acetylamino)-2-cyclohexylacetyl]-L-valyl-(4R)-N-[(1S,2R)-1-carboxy-2-ethenylcyclopropyl]-4-[(7,8-dimethoxy-2-phenylquinolin-4-yl)oxy]-L-prolinamide (50% inhibition at 0.000013 mM) [Llinas-Brunet 2004]; N-[(2S)-2-(acetylamino)-2-cyclohexylacetyl]-L-valyl-(4R)-N-[(1S,2R)-1-carboxy-2-ethenylcyclopropyl]-4-[(7-methoxy-2-phenylquinolin-4-yl)oxy]-L-prolinamide (50% inhibition at 0.000002 mM) [Llinas-Brunet 2004]
Inhibitors (-) in Hepacivirus C: N-[(2S)-2-(acetylamino)-2-cyclohexylacetyl]-L-valyl-(4R)-N-[(1S,2R)-1-carboxy-2-ethenylcyclopropyl]-4-[(8-methoxy-2-phenylquinolin-4-yl)oxy]-L-prolinamide (50% inhibition at 0.000005 mM) [Llinas-Brunet 2004]; N-[(2S)-2-(acetylamino)-2-cyclohexylacetyl]-L-valyl-(4R)-N-[(1S,2R)-1-carboxy-2-ethenylcyclopropyl]-4-[[2-(3-methoxyphenyl)quinolin-4-yl]oxy]-L-prolinamide (50% inhibition at 0.000010 mM) [Llinas-Brunet 2004]; N-[(2S)-2-amino-2-cyclohexylacetyl]-3-methyl-L-valyl-(4R)-N-[(1S,2R)-1-carboxy-2-ethenylcyclopropyl]-4-[(7-methoxy-2-phenylquinolin-4-yl)oxy]-L-prolinamide (50% inhibition at 0.000018 mM) [Llinas-Brunet 2004]; N-[(2S)-2-cyclohexylpropanoyl]-3-methyl-L-valyl-(4R)-N-[(1S,2R)-1-carboxy-2-ethenylcyclopropyl]-4-[(7-methoxy-2-phenylquinolin-4-yl)oxy]-L-prolinamide (50% inhibition at 0.000037 mM) [Llinas-Brunet 2004]; N-[(2S)-2-[(N-acetyl-L-alpha-aspartyl-D-alpha-glutamyl)amino]-2-cyclohexylacetyl]-L-valyl-(4S)-4-(naphthalen-2-ylmethoxy)-D-prolyl-D-norvaline [Llinas-Brunet 2004]; N-[(cyclobutyloxy)carbonyl]-3-methyl-L-valyl-(4R)-N-[(1S,2R)-1-carboxy-2-ethenylcyclopropyl]-4-[(7-methoxy-2-phenylquinolin-4-yl)oxy]-L-prolinamide (50% inhibition at 0.000024 mM) [Llinas-Brunet 2004]; N-[(cyclohexyloxy)carbonyl]-3-methyl-L-valyl-(4R)-N-[(1S,2R)-1-carboxy-2-ethenylcyclopropyl]-4-[(7-methoxy-2-phenylquinolin-4-yl)oxy]-L-prolinamide (50% inhibition at 0.000030 mM) [Llinas-Brunet 2004]; N-[(cyclopentyloxy)carbonyl]-3-methyl-L-valyl-(4R)-N-[(1S,2R)-1-carboxy-2-ethenylcyclopropyl]-4-[(7-methoxy-2-phenylquinolin-4-yl)oxy]-L-prolinamide (50% inhibition at 0.000014 mM) [Llinas-Brunet 2004]; (2-(3-((3-cyclohexyl-2,5-dioxo-12-oxa-1,4-diazatricyclo(11.5.3.016,20)henicosa-13(21),14,16(20)-triene-18-carbonyl)amino)-2-oxohexanoylamino)acetylamino)phenylacetic acid [Chen 2006a]; (2-(3-((3-cyclohexyl-2,5-dioxo-12-oxa-1,4-diazatricyclo(11.5.3.016,20)henicosa-13(21),14,16(20)-triene-18-carbonyl)amino)-2-oxohexanoylamino)acetylamino)phenylacetic acid tert-butyl ester [Chen 2006a]; 3-cyclohexyl-2,5-dioxo-12-oxa-1,4-diazatricyclo(11.5.3.016,20)-henicosa-13(21),14,16(20)-triene-18-carboxylic acid ((((1-(dimethylcarbamoylphenylmethyl)carbamoyl)methyl)aminooxalyl)butyl)amide (inhibitor adopts a donutlike conformation and has close contact to A156 methyl group of enzyme) [Chen 2006a]; (2-(3-((12-cyclohexyl-11,14-dioxo-2,6-dioxa-10,13-diazatricyclo-(14.3.1.17,10)henicosa-1(19),16(20),17-triene-9-carbonyl)amino)-2-oxohexanoylamino)acetylamino)phenylacetic acid [Chen 2006b]
Inhibitors (-) in Hepacivirus C: (2-(3-((12-cyclohexyl-11,14-dioxo-2,6-dioxa-10,13-diazatricyclo-(14.3.1.17,10)henicosa-1(19),16(20),17-triene-9-carbonyl)amino)-2-oxohexanoylamino)acetylamino)phenylacetic acid tert-butyl ester [Chen 2006b]; (2-(3-((12-cyclohexyl-5,5-dimethyl-11,14-dioxo-2,6-dioxa-10,-13-diazatricyclo(14.3.1.17,10)henicosa-1(19),16(20),17-triene-9-carbonyl)amino)-2-oxohexanoylamino)acetylamino)phenylacetic acid tert-butyl ester [Chen 2006b]; (7R,9S,12S)-12-cyclohexyl-N-(1-[[(2-[[(1S)-2-(dimethylamino)-2-oxo-1-phenylethyl]amino]-2-oxoethyl)amino](oxo)acetyl]butyl)-11,14-dioxo-2-oxa-6-thia-10,13-diazatricyclo[14.3.1.17,10]henicosa-1(20),16,18-triene-9-carboxamide [Chen 2006b, Venkatraman 2007]; (7R,9S,12S)-12-cyclohexyl-N-[(1S)-1-[[(2-[[(1S)-2-hydroxy-1-phenylethyl]amino]-2-oxoethyl)amino](oxo)acetyl]butyl]-11,14-dioxo-2,6-dioxa-10,13-diazatricyclo[14.3.1.17,10]henicosa-1(20),16,18-triene-9-carboxamide [Chen 2006b]; (7R,9S,12S)-12-cyclohexyl-N-[(1S)-1-[[[4-(dimethylamino)-2,4-dioxo-3-phenylbutyl]amino](oxo)acetyl]butyl]-11,14-dioxo-2,6-dioxa-10,13-diazatricyclo[14.3.1.17,10]henicosa-1(20),16,18-triene-9-carboxamide (50% inhibition at 400 nM) [Chen 2006b]; 12-cyclohexyl-5,5-dimethyl-11,14-dioxo-2,6-dioxa-10,13-diazatricyclo(14.3.1.17,10)henicosa-1(19),16(20),17-triene-9-carboxylic acid ((((1-(dimethylcarbamoylphenylmethyl)carbamoyl)-methyl)aminooxalyl)butyl)amide (50% inhibition at 130 nM) [Chen 2006b]; 12-tert-butyl-11,14-dioxo-2,6-dioxa-10,13-diazatricyclo(14.3.1.17,10)henicosa-1(19),16(20),17-triene-9-carboxylic acid ((((1-(dimethylcarbamoylphenylmethyl)carbamoyl)methyl)aminooxalyl)butyl)amide (50% inhibition at 700 nM) [Chen 2006b]; 12-tert-butyl-5,5-dimethyl-11,14-dioxo-2,6-dioxa-10,13-diazatricyclo(14.3.1.17,10)henicosa-1(19),16(20),17-triene-9-carboxylic acid ((((1-(dimethylcarbamoylphenylmethyl)carbamoyl)methyl)-aminooxalyl)butyl)amide (50% inhibition at 200 nM) [Chen 2006b]; 5-cyclohexyl-3,6-dioxo-11,16-dioxa-4,7-diazatricyclo(15.3.1.17,10)-docosa-1(21),17,19-triene-8-carboxylic acid ((((1-(dimethylcarbamoylphenylmethyl)carbamoyl)methyl)aminooxalyl)butyl)amide [Chen 2006b]; (1R)-1-([(4R)-1-[(2S)-2-[(tert-butoxycarbonyl)amino]heptanoyl]-4-[(7-methoxy-2-phenylquinolin-4-yl)oxy]-L-prolyl]amino)-2-ethenylcyclopropanecarboxylic acid (50% inhibition at 0.0000004 mM, NMR and molecular dynamics analysis) [Goudreau 2004]; (2R,6S,10E,14aR,16aS)-6-[(tert-butoxycarbonyl)amino]-2-[(7-methoxy-2-phenylquinolin-4-yl)oxy]-5,16-dioxo-1,2,3,6,7,8,9,12,13,13a,14,15,16,16a-tetradecahydrocyclopropa[e]pyrrolo[1,2-a][1,4]diazacyclopentadecine-14a(5H)-carboxylic acid (50% inhibition at 0.000077 mM, NMR and molecular dynamics analysis) [Goudreau 2004]
Inhibitors (-) in Hepacivirus C: (2R,6S,12Z,14aR,16aS)-6-[(tert-butoxycarbonyl)amino]-2-[(7-methoxy-2-phenylquinolin-4-yl)oxy]-5,16-dioxo-1,2,3,6,7,8,9,10,11,13a,14,15,16,16a-tetradecahydrocyclopropa[e]pyrrolo[1,2-a][1,4]diazacyclopentadecine-14a(5H)-carboxylic acid (50% inhibition at 0.000011 mM, NMR and molecular dynamics analysis) [Goudreau 2004]; (2R,6S,14aR,16aS)-6-[(tert-butoxycarbonyl)amino]-2-[(7-methoxy-2-phenylquinolin-4-yl)oxy]-5,16-dioxohexadecahydrocyclopropa[e]pyrrolo[1,2-a][1,4]diazacyclopentadecine-14a(5H)-carboxylic acid (50% inhibition at 0.000027 mM, NMR and molecular dynamics analysis) [Goudreau 2004]; human leukocyte antigen A2restricted epitope in which substitutions at 5 of 9 residues destroy the protease [Soderholm 2006]; 1,10-phenanthroline (inhibits NS2/3 auto-cleavage and NS3 protease activity) [Tedbury 2007]; EDTA (inhibits NS2/3 auto-cleavage and NS3 protease activity) [Tedbury 2007]; EGTA and zinc metalloprotease inhibitors bestatin, phosphoramidon and thiorphan have no effect on NS2/3 auto-cleavage and NS3 protease activity. No inhibitory effect of the NS4A peptide on NS2/3 auto-cleavage, additionally the NS4A peptide does not significantly affect the sensitivity of NS2/3 autocleavage to zinc chelation, but has a marked effect on NS3 protease activity, rendering this activity approximately 3fold more resistant to zinc chelation [Tedbury 2007]; (-)-epicatechin-3-O-gallate [Zuo 2007]; (-)-epigallocatechin-3-O-gallate [Zuo 2007]; 3,3'-digalloylprocyanidin B2 [Zuo 2007]; 3,3'-digalloylproprodelphinidin B2 (rhodisin) [Zuo 2007]; methylated 3,3'-digalloylproprodelphinidin B2, hexanoylated (-)-epigallocatechin-3-O-gallate, (-)-epigallocatechin, (-)-epicatechin, gallic acid, luetolin, tyrosol and salidroside show no activity up to 100 micromol [Zuo 2007]; 1,3,4-tri-O-galloyl-beta-D-glucose (from Saxifraga melanocentra) [Li 2007]; 1,3,6-tri-O-galloyl-beta-D-glucose (from Terminalia chebula) [Li 2007]; 1-O-(3-O-galloylgalloyl)-2,3,4-tri-O-galloyl-beta-D-glucose (from Saxifraga melanocentra) [Li 2007]; 2-O-(4-O-galloylgalloyl)-1,3,4-tri-O-galloyl-beta-D-glucose (from Rhodiola kirilowii) [Li 2007]; 3,6-di-O-galloyl-beta-D-glucose (from Saxifraga melanocentra) [Li 2007]; two galloyl residues at 3 and 4 positions of the glucopyranose ring of the plant inhibitors interact with SER139, GLY137, ALA157, and ASP81 by hydrogen bond interaction and with ALA156 and HIE57 by hydrophobic interaction and are essential for the activities of the inhibitors [Li 2007]
Inhibitors (-) in Hepacivirus C: (1S,5R)-6,6-dichloro-3-[cyclohexyl[[[(1,1-dimethylethyl)amino]carbonyl]amino]acetyl]-N-[1-[1,2-dioxo-2-(2-propenylamino)ethyl]butyl]-3-azabicyclo[3.1.0]hexan-2(S)-carboxamide [Chen 2008]; 1,1-dimethylethyl [1-cyclohexyl-2-[(1S,5R)-6,6-dichloro-2(S)-[[[1-[1,2-dioxo-2-(2-propenylamino) ethyl]butyl]-amino]carbonyl]-3-azabicyclo[3.1.0]hexan-3-yl]-2-oxoethyl]carbamate [Chen 2008]; 1,1-dimethylethyl [2-[(1S,5R)-2(S)-[[[1-(2-amino-1,2-dioxoethyl)butyl]amino]carbonyl]-6,6-dichloro-3-azabicyclo[3.1.0]hexan-3-yl]-1(S)-cyclohexyl-2-oxoethyl]-carbamate [Chen 2008]; 1,1-dimethylethyl[1-cyclohexyl-2-[(1S,5R)-6,6-dichloro-2(S)-[[[1-[2-[[2-[[2-(dimethylamino)-2-oxo-1(S)-phenylethyl]amino]-2-oxoethyl]amino]-1,2-dioxoethyl]-butyl]amino]carbonyl]-3-azabicyclo[3.1.0]hexan-3-yl]-2-oxoethyl]carbamate [Chen 2008]; 1,1-dimethylethyl[2-[(1S,5R)-6,6-dichloro-2(S)-[[ [1-(cyclopropyl-methyl)-3-[[2-[[2-(dimethylamino)-2-oxo-1-phenylethyl]amino]-2-oxoethyl]amino]-2,3-dioxopropyl]-amino]carbonyl]-3-azabicyclo[3.1.0]-hexan-3-yl]-1-cyclohexyl-2-oxoethyl]carbamate [Chen 2008]; 1,1-dimethylethyl[2-[(1S,5R)-6,6-dichloro-2(S)-[[1-(cyclobutylmethyl)-3-[[2-[[2-(dimethylamino)-2-oxo-1(S)-phenylethyl]amino]-2-oxomethyl]amino]-2,3-dioxopropylamino]carbonyl]-3-azabicyclo[3.1.0]hexan-3-yl]-1(S)-cyclohexyl-2-oxomethyl]carbamate [Chen 2008]; 2,2,2-trifluoro-1,1-dimethylethyl[2-[(1S,5R)-2(S)-[[[3-amino-1-(cyclobutylmethyl)-2,3-dioxopropyl]amino]-carbonyl]-6,6-dichloro-3-azabicyclo[3.1.0]hexan-3-yl]-1(S)-cyclohexyl-2-oxoethyl]carbamate [Chen 2008]; 3-[2-(3-tert-butyl-ureido)-2-indan-2-yl-acetyl]-6,6-dichloro-3-aza-bicyclo[3.1.0]hexane-2-carboxylic acid(2-carbamoyl-1-cyclobutylmethyl-2-oxo-ethyl)-amide [Chen 2008]; 3-[2-(3-tert-butyl-ureido)-3,3-dimethyl-butyryl]-6,6-dichloro-3-aza-bicyclo[3.1.0]hexane-2-carboxylic acid(2-carbamoyl-1-cyclobutylmethyl-2-oxo-ethyl)-amide [Chen 2008]; 6,6-dichloro-3-[2-cyclohexyl-2-(3-cyclohexyl-ureido)-acetyl]-3-aza-bicyclo[3.1.0]hexane-2-carboxylic acid(2-carbamoyl-1-cyclobutylmethyl-2-oxo-ethyl)-amide [Chen 2008]; compounds with urea cappings are more potent and selective than their carbamate counterparts [Chen 2008]; SCH 503034 [Chen 2008]; [1-[2-(2-carbamoyl-1-cyclobutylmethyl-2-oxo-ethylcarbamoyl)-6,6-dichloro-3-aza-bicyclo[3.1.0]hexane-3-carbonyl]-2,2-dimethyl-propyl]-carbamic acid tert-butyl ester (is the most promising of all the inhibitors. With tert-leucine as P3 residue, extremely potent with single digit nanomolar potency in enzymatic assay. Excellent selectivity against elastase. Bioavailability above 10% in rat, monkey, and dog) [Chen 2008]
Inhibitors (-) in Hepacivirus C: [2-[2-(2-carbamoyl-1-cyclobutylmethyl-2-oxo-ethylcarbamoyl)-6,6-dichloro-3-aza-bicyclo[3.1.0]hex-3-yl]-1-indan-2-yl-2-oxo-ethyl]-carbamic acid tert-butyl ester [Chen 2008]; BILN-2061 (used in clinical trials. Potently inhibits Hepatitis C virus replication in human hepatoma cells, but causes cardiac toxicity in experimental animals) [De Francesco 2007]; GS-9132 (an acylthiourea with in vitro activity against Hepatitis C virus genotype 1, inhibits the formation of a functional replication complex. Reversible nephrotoxicity in clinical trials) [De Francesco 2007]; ITMN-191 (high in vitro potency and specificity) [De Francesco 2007]; protease is susceptible to feedback inhibition by the N-terminal products released from the polyprotein substrate after enzymatic cleavage [De Francesco 2007]; SCH-503034 (used in clinical trials. Orally bioavailable, covalent, reversible alpha-keto amide inhibitor. Displays potent and time-dependent inhibition of the NS3-4A protease. Inhibitor dissociation constant in the low nanomolar range. Ability to effectively inhibit Hepatitis C virus RNA synthesis in the human hepatoma cells harboring the hepatitis C virus replicon) [De Francesco 2007]; VX-950 (used in clinical trials. Orally biovailable tetrapeptide alpha-ketoamide, binds slowly and reversibly to the protease, with an affinity for the genotype 1 Hepatitis C virus NS4-4A protease in the low nanomolar range and a half life of nearly an hour. Moderately potent inhibitor of Hepatitis C virus replication. Achieves a more than a 10000fold suppression of hepatitis C virus RNA in replicon cells treated for 14 days in the presence of relatively low concentrations of the compound) [De Francesco 2007]; 1-([1-[(1,2-diphenylhydrazino)carbonyl]-4-[(7-methoxy-2-phenylquinolin-4-yl)oxy]-D-prolyl]amino)-2-ethenylcyclopropanecarboxylic acid [Konstantinidis 2007]; Ac-Asp-Glu-Leu-Ile-Cha-Cys-OH [Konstantinidis 2007]; BILN-2061 [Konstantinidis 2007, Liverton 2010]; IFN-alpha [Zhou 2008, Zhou 2007]; ribavirin [Zhou 2008, Zhou 2007, Brenndoerfer 2014]; telaprevir [Zhou 2008, Lenz 2010, Jiang 2013, Bondada 2013, Meeprasert 2014, Belfrage 2016]; (1R,2S)-1-[[(1R,2R,4S)-2-((S)-1-cyclopentylcarbamoyl-2,2-dimethyl-propylcarbamoyl)-4-(7-methoxy-2-phenyl-quinolin-4-yloxy)-cyclopentanecarbonyl]-amino]-2-vinyl-cyclopropanecarboxylic acid [Johansson 2006]; (1R,2S)-1-[[(1R,2R,4S)-2-((S)-1-tert-butylcarbamoyl-2,2-dimethyl-propylcarbamoyl)-4-(7-methoxy-2-phenyl-quinolin-4-yloxy)-cyclopentanecarbonyl]-amino]-2-vinyl-cyclopropanecarboxylic acid [Johansson 2006]
Inhibitors (-) in Hepacivirus C: (1R,2S)-1-[[(1R,2R,4S)-2-[(S)-1-[((S)-cyclohexyldimethylcarbamoyl-methyl)-carbamoyl]-2,2-dimethylpropylcarbamoyl]-4-(7-methoxy-2-phenyl-quinolin-4-yloxy)-cyclopentanecarbonyl]-amino]-2-vinyl-cyclopropanecarboxylic acid [Johansson 2006]; (1R,2S)-1-[[(1R,2R,4S)-2-[(S)-1-[((S)-cyclohexylmethylcarbamoyl-methyl)-carbamoyl]-2,2-dimethyl-propylcarbamoyl]-4-(7-methoxy-2-phenyl-quinolin-4-yloxy)-cyclopentanecarbonyl]-amino]-2-vinyl-cyclopropanecarboxylic acid [Johansson 2006]; (1R,2S)-1-[[(1R,2R,4S)-2-[(S)-1-[((S)-cyclohexylmethylcarbamoyl-methyl)-methyl-carbamoyl]-2,2-dimethyl-propylcarbamoyl]-4-(7-methoxy-2-phenyl-quinolin-4-yloxy)-cyclopentanecarbonyl]-amino]-2-vinyl-cyclopropanecarboxylic acid [Johansson 2006]; (S)-2-[[(1R,2R,4S)-2-[(R)-1-[((R)-cyclohexylmethoxycarbonyl-methyl)-carbamoyl]-2-methyl-propylcarbamoyl]-4-(7-methoxy-2-phenyl-quinolin-4-yloxy)-cyclopentanecarbonyl]-amino]-butyric acid (21% inhibition at a concentration of 10 micromol) [Johansson 2006]; (S)-2-[[(1R,2R,4S)-2-[(R)-1-[((S)-cyclohexyl-methoxycarbonyl-methyl)-carbamoyl]-2-methyl-propylcarbamoyl]-4-(7-methoxy-2-phenyl-quinolin-4-yloxy)-cyclopentanecarbonyl]-amino]-pentanoic acid (35% inhibition at a concentration of 10 micromol) [Johansson 2006]; (S)-2-[[(1R,2R,4S)-2-[(S)-1-[((R)-cyclohexyl-methoxycarbonyl-methyl)-carbamoyl]-2-methyl-propylcarbamoyl]-4-(7-methoxy-2-phenyl-quinolin-4-yloxy)-cyclopentanecarbonyl]-amino]-pentanoic acid (37% inhibition at a concentration of 10 micromol) [Johansson 2006]; (S)-2-[[(1R,2R,4S)-2-[(S)-1-[((S)-cyclohexyl-methoxycarbonyl-methyl)-carbamoyl]-2,2-dimethyl-propylcarbamoyl]-4-(7-methoxy-2-phenyl-quinolin-4-yloxy)-cyclopentanecarbonyl]-amino]-pentanoic acid [Johansson 2006]; (S)-2-[[(1R,2R,4S)-2-[(S)-1-[((S)-cyclohexyl-methoxycarbonyl-methyl)-carbamoyl]-2-methyl-propylcarbamoyl]-4-(7-methoxy-2-phenyl-quinolin-4-yloxy)-cyclopentanecarbonyl]-amino]-butyric acid (65% inhibition at a concentration of 10 micromol) [Johansson 2006]; (S)-2-[[(1R,2R,4S)-2-[(S)-1-[((S)-cyclohexyl-methoxycarbonyl-methyl)-carbamoyl]-2-methyl-propylcarbamoyl]-4-(7-methoxy-2-phenyl-quinolin-4-yloxy)-cyclopentanecarbonyl]-amino]-pentanoic acid (100% inhibition at a concentration of 10 micromol) [Johansson 2006]; (S)-2-[[(1R,2R,4S)-2-[(S)-1-[((S)-cyclohexyl-methylcarbamoyl-methyl)-carbamoyl]-2,2-dimethyl-propylcarbamoyl]-4-(7-methoxy-2-phenyl-quinolin-4-yloxy)-cyclopentanecarbonyl]-amino]-pentanoic acid [Johansson 2006]; (S)-2-[[(1R,2R,4S)-2-[(S)-1-[((S)-cyclohexyl-methylcarbamoyl-methyl)-carbamoyl]-2-methyl-propylcarbamoyl]-4-(7-methoxy-2-phenyl-quinolin-4-yloxy)-cyclopentanecarbonyl]-amino]-pentanoic acid [Johansson 2006]
Inhibitors (-) in Hepacivirus C: (S)-2-[[(1R,2R,4S)-2-[(S)-1-[((S)-cyclohexylmethylcarbamoyl-methyl)-carbamoyl]-2,2-dimethyl-propylcarbamoyl]-4-(7-methoxy-2-phenyl-quinolin-4-yloxy)-cyclopentanecarbonyl]-amino]-4,4-difluoro-butyric acid [Johansson 2006]; (Z)-(1R,4R,6S,14R,16R)-12-tert-butoxycarbonylamino-16-(7-methoxy-2-phenyl-quinolin-4-yloxy)-2,13-dioxo-3,12-diaza-tricyclo[12.3.0. 04, 6]heptadec-7-ene-4-carboxylic acid [Baeck 2007]; (Z)-(1R,4R,6S,15R,17R)-13-amino-17-(7-methoxy-2-phenyl-quinolin-4-yloxy)-2,14-dioxo-3,13-diaza-tricyclo[13.3.0.04,6]octadec-7-ene-4-carboxylic acid [Baeck 2007]; (Z)-(1R,4R,6S,15R,17R)-13-tert-butoxycarbonylamino-17-(7-methoxy-2-phenyl-quinolin-4-yloxy)-2,14-dioxo-3,13-diaza-tricyclo[13.3.0.04,6]octadec-7-ene-4-carboxylic acid [Baeck 2007]; (Z)-(1R,4R,6S,15R,17R)-17-(7-methoxy-2-phenyl-quinolin-4-yloxy)-13-methyl-2,14-dioxo-3,13-diazatricyclo[13.3.0.04,6]octadec-7-ene-4-carboxylic acid [Baeck 2007]; (Z)-(1R,4R,6S,15R,17S)-17-(7-methoxy-2-phenyl-quinolin-4-yloxy)-2,14-dioxo-3,13-diaza-tricyclo-[13.3.0.04,6]octadec-7-ene-4-carboxylic acid [Baeck 2007]; (Z)-(1R,4R,6S,16R,18R)-14-amino-18-(7-methoxy-2-phenyl-quinolin-4-yloxy)-2,15-dioxo-3,14-diazatricyclo[14.3.0.04,6]nonadec-7-ene-4-carboxylic acid [Baeck 2007]; (Z)-(1R,4R,6S,16R,18R)-14-tert-butoxycarbonylamino-18-(7-methoxy-2-phenyl-quinolin-4-yloxy)-2,15-dioxo-3,14-diaza-tricyclo[14.3.0.04,6]nonadec-7-ene-4-carboxylic acid [Baeck 2007]; (Z)-(1R,4R,6S,17R) and (1S,4R,6S,17S)-13-amino-17-(7-methoxy-2-phenyl-quinolin-4-yloxy)-2,14-dioxo-3,13-diaza-tricyclo[13.3.0.04,6]octadeca-7,15-diene-4-carboxylic acid [Baeck 2007]; (Z)-(1R,4R,6S,17R,19R)-15-amino-19-(7-methoxy-2-phenyl-quinolin-4-yloxy)-2,16-dioxo-3,15-diaza-tricyclo[15.3.0.04,6]icos-7-ene-4-carboxylic acid [Baeck 2007]; (Z)-(1R,4R,6S,17R,19R)-15-tert-butoxycarbonylamino-19-(7-methoxy-2-phenyl-quinolin-4-yloxy)-2,16-dioxo-3,15-diaza-tricyclo[15.3.0.04,6]icos-7-ene-4-carboxylic acid [Baeck 2007]; (Z)-(1R,4R,6S,18R) and (1S,4R,6S,18S)-14-amino-18-(7-methoxy-2-phenyl-quinolin-4-yloxy)-2,15-dioxo-3,14-diaza-tricyclo[14.3.0.04,6]nonadeca-7,16-diene-4-carboxylic acid [Baeck 2007]; cyclopropanesulfonic acid [(Z)-(1R,4R,6S,15R,17R)-13-amino-17-(7-methoxy-2-phenyl-quinolin-4-yloxy)-2,14-dioxo-3,13-diaza-tricyclo[13.3.0.04,6]octadec-7-ene-4-carbonyl]-amide [Baeck 2007]; cyclopropanesulfonic acid [(Z)-(1R,4R,6S,15R,17R)-17-(7-methoxy-2-phenyl-quinolin-4-yloxy)-13-methyl-2,14-dioxo-3,13-diaza-tricyclo[13.3.0.04,6]octadec-7-ene-4-carbonyl]-amide (high potency, lacks the P4 substituent) [Baeck 2007]
Inhibitors (-) in Hepacivirus C: cyclopropanesulfonic acid [(Z)-(1R,4R,6S,15R,17S)-17-(7-methoxy-2-phenyl-quinolin-4-yloxy)-2,14-dioxo-3,13-diaza-tricyclo[13.3.0. 04,6]octadec-7-ene-4-carbonyl]-amide [Baeck 2007]; 14-membered ring system is the most potent.The corresponding 13-, 15-, and 16-membered macrocyclic rings deliver less potent inhibitors. Corresponding P1 acylsulfonamides have superior potencies over the corresponding P1 carboxylic acids. Highly potent protease inhibitors lack the P4 substituent [Baeck 2007]; [(Z)-(1R,4R,6S,15R,17R)-4-cyclopropanesulfonylaminocarbonyl-17-(7-methoxy-2-phenyl-quinolin-4-yloxy)-2,14-dioxo-3,13-diaza-tricyclo[13.3.0.04,6]octadec-7-en-13-yl]-carbamic acid tert-butyl ester [Baeck 2007]; (1R,2S)-1-[([(1R,2R,4S)-2-[[(1S)-1-[[(1S)-1-cyclohexyl-2-(methylamino)-2-oxoethyl]carbamoyl]-2,2-dimethylpropyl]carbamoyl]-4-[(7-methoxy-2-phenylquinolin-4-yl)oxy]cyclopentyl]carbonyl)amino]-2-ethenylcyclopropanecarboxylic acid [Thorstensson 2007]; (1R,2S)-1-[([(1R,4R)-2-[[(1S)-1-[[(1S)-1-cyclohexyl-2-(methylamino)-2-oxoethyl]carbamoyl]-2,2-dimethylpropyl]carbamoyl]-4-[(7-methoxy-2-phenylquinolin-4-yl)oxy]cyclopent-2-en-1-yl]carbonyl)amino]-2-ethenylcyclopropanecarboxylic acid [Thorstensson 2007]; (1R,2S)-1-[([(1R,4R)-2-[[(1S)-1-[[(1S)-1-cyclohexyl-2-methoxy-2-oxoethyl]carbamoyl]-2,2-dimethylpropyl]carbamoyl]-4-[(7-methoxy-2-phenylquinolin-4-yl)oxy]cyclopent-2-en-1-yl]carbonyl)amino]-2-ethenylcyclopropanecarboxylic acid [Thorstensson 2007]; (1R,2S)-1-[([(1S,4S)-2-[[(1S)-1-[[(1S)-1-cyclohexyl-2-(methylamino)-2-oxoethyl]carbamoyl]-2,2-dimethylpropyl]carbamoyl]-4-[(7-methoxy-2-phenylquinolin-4-yl)oxy]cyclopent-2-en-1-yl]carbonyl)amino]-2-ethenylcyclopropanecarboxylic acid [Thorstensson 2007]; (1R,2S)-1-[([(1S,4S)-2-[[(1S)-1-[[(1S)-1-cyclohexyl-2-methoxy-2-oxoethyl]carbamoyl]-2,2-dimethylpropyl]carbamoyl]-4-[(7-methoxy-2-phenylquinolin-4-yl)oxy]cyclopent-2-en-1-yl]carbonyl)amino]-2-ethenylcyclopropanecarboxylic acid [Thorstensson 2007]; (1R,2S)-1-[[(2-[[(1S)-1-[[(1S)-1-cyclohexyl-2-(methylamino)-2-oxoethyl](methyl)carbamoyl]-2,2-dimethylpropyl]carbamoyl]-4-[(7-methoxy-2-phenylquinolin-4-yl)oxy]cyclopent-2-en-1-yl)carbonyl]amino]-2-ethenylcyclopropanecarboxylic acid [Thorstensson 2007]; (1R,2S)-1-[[(2-[[(1S)-1-[[(1S)-1-cyclohexyl-2-methoxy-2-oxoethyl]carbamoyl]-2-methylpropyl]carbamoyl]-4-[(7-methoxy-2-phenylquinolin-4-yl)oxy]cyclopent-2-en-1-yl)carbonyl]amino]-2-ethenylcyclopropanecarboxylic acid [Thorstensson 2007]; (2S)-2-[([(1R,4R)-2-[[(1R)-1-[[(1R)-1-cyclohexyl-2-methoxy-2-oxoethyl]carbamoyl]-2-methylpropyl]carbamoyl]-4-[(7-methoxy-2-phenylquinolin-4-yl)oxy]cyclopent-2-en-1-yl]carbonyl)amino]butanoic acid [Thorstensson 2007]

Enzyme: EC 3.4.21.98: hepacivirin.

References:
[Johansson 2003] Johansson, A.; Poliakov, A.; Akerblom, E.; Wiklund, K.; Lindeberg, G.; Winiwater, S.; Danielson, U.H.; Samuelsson, B.; Hallberg, A. Acyl sulfonamides as potent protease inhibitors of the hepatitis C virus full-length NS3 (protease-helicase/NTPase): a comparative study of different C-terminals (2003), Bioorg. Med. Chem., 11, 2551-2568.
[Venkatraman 2006] Venkatraman, S.; Njoroge, F.G.; Wu, W.; Girijavallabhan, V.; Prongay, A.J.; Butkiewicz, N.; Pichardo, J. Novel inhibitors of hepatitis C NS3-NS4A serine protease derived from 2-aza-bicyclo[2.2.1]heptane-3-carboxylic acid (2006), Bioorg. Med. Chem. Lett., 16, 1628-1632.
[Lin 2005] Lin, C.; Gates, C.A.; Rao, B.G.; Brennan, D.L.; Fulghum, J.R.; Luong, Y.P.; Frantz, J.D.; Lin, K.; Ma, S.; Wei, Y.Y.; Perni, R.B.; Kwong, A.D. In vitro studies of cross-resistance mutations against two hepatitis C virus serine protease inhibitors, VX-950 and BILN 2061 (2005), J. Biol. Chem., 280, 36784-36791.
[Bailey 2004] Bailey, M.D.; Halmos, T.; Goudreau, N.; Lescop, E.; Llinas-Brunet, M. Novel azapeptide inhibitors of hepatitis C virus serine protease (2004), J. Med. Chem., 47, 3788-3799.
[Llinas-Brunet 2004] Llinas-Brunet, M.; Bailey, M.D.; Ghiro, E.; Gorys, V.; Halmos, T.; Poirier, M.; Rancourt, J.; Goudreau, N. A systematic approach to the optimization of substrate-based inhibitors of the hepatitis C virus NS3 protease: discovery of potent and specific tripeptide inhibitors (2004), J. Med. Chem., 47, 6584-6594.
[Chen 2006a] Chen, K.X.; Njoroge, F.G.; Pichardo, J.; Prongay, A.; Butkiewicz, N.; Yao, N.; Madison, V.; Girijavallabhan, V. Potent 7-hydroxy-1,2,3,4-tetrahydroisoquinoline-3-carboxylic acid-based macrocyclic inhibitors of hepatitis C virus NS3 protease (2006), J. Med. Chem., 49, 567-574.
[Chen 2006b] Chen, K.X.; Njoroge, F.G.; Arasappan, A.; Venkatraman, S.; Vibulbhan, B.; Yang, W.; Parekh, T.N.; Pichardo, J.; Prongay, A.; Cheng, K.C.; Butkiewicz, N.; Yao, N.; Madison, V.; Girijavallabhan, V. Novel potent hepatitis C virus NS3 serine protease inhibitors derived from proline-based macrocycles (2006), J. Med. Chem., 49, 995-1005.
[Goudreau 2004] Goudreau, N.; Brochu, C.; Cameron, D.R.; Duceppe, J.S.; Faucher, A.M.; Ferland, J.M.; Grand-Maitre, C.; Poirier, M.; Simoneau, B.; Tsantrizos, Y.S. Potent inhibitors of the hepatitis C virus NS3 protease: design and synthesis of macrocyclic substrate-based beta-strand mimics (2004), J. Org. Chem., 69, 6185-6201.
[Soderholm 2006] Soderholm, J.; Sallberg, M. A complete mutational fitness map of the hepatitis C virus nonstructural 3 protease: Relation to recognition by cytotoxic T lymphocytes (2006), J. Infect. Dis., 194, 1724-1728.
[Tedbury 2007] Tedbury, P.R.; Harris, M. Characterisation of the role of zinc in the hepatitis C virus NS2/3 auto-cleavage and NS3 protease activities (2007), J. Mol. Biol., 366, 1652-1660.
[Zuo 2007] Zuo, G.; Li, Z.; Chen, L.; Xu, X. Activity of compounds from Chinese herbal medicine Rhodiola kirilowii (Regel) Maxim against HCV NS3 serine protease (2007), Antiviral Res., 76, 86-92.
[Li 2007] Li, X.; Zhang, W.; Qiao, X.; Xu, X. Prediction of binding for a kind of non-peptic HCV NS3 serine protease inhibitors from plants by molecular docking and MM-PBSA method (2007), Bioorg. Med. Chem., 15, 220-226.
[Chen 2008] Chen, K.X.; Vibulbhan, B.; Yang, W.; Cheng, K.C.; Liu, R.; Pichardo, J.; Butkiewicz, N.; Njoroge, F.G. Potent and selective small molecule NS3 serine protease inhibitors of Hepatitis C virus with dichlorocyclopropylproline as P2 residue (2008), Bioorg. Med. Chem., 16, 1874-1883.
[De Francesco 2007] De Francesco, R.; Carfi, A. Advances in the development of new therapeutic agents targeting the NS3-4A serine protease or the NS5B RNA-dependent RNA polymerase of the hepatitis C virus (2007), Adv. Drug Deliv. Rev., 59, 1242-1262.
[Konstantinidis 2007] Konstantinidis, A.K.; Richardson, P.L.; Kurtz, K.A.; Tripathi, R.; Chen, C.M.; Huang, P.; Randolph, J.; Towne, D.; Donnelly, J.; Warrior, U.; Middleton, T.; Kati, W.M. Longer wavelength fluorescence resonance energy transfer depsipeptide substrates for hepatitis C virus NS3 protease (2007), Anal. Biochem., 368, 156-167.
[Zhou 2008] Zhou, Y.; Bartels, D.J.; Hanzelka, B.L.; Mueh, U.; Wei, Y.; Chu, H.M.; Tigges, A.M.; Brennan, D.L.; Rao, B.G.; Swenson, L.; Kwong, A.D.; Lin, C. Phenotypic characterization of resistant Val36 variants of hepatitis C virus NS3-4A serine protease (2008), Antimicrob. Agents Chemother., 52, 110-120.
[Johansson 2006] Johansson, P.O.; Baeck, M.; Kvarnstroem, I.; Jansson, K.; Vrang, L.; Hamelink, E.; Hallberg, A.; Rosenquist, A.; Samuelsson, B. Potent inhibitors of the hepatitis C virus NS3 protease: use of a novel P2 cyclopentane-derived template (2006), Bioorg. Med. Chem., 14, 5136-5151.
[Baeck 2007] Baeck, M.; Johansson, P.O.; Wangsell, F.; Thorstensson, F.; Kvarnstroem, I.; Ayesa, S.; Waehling, H.; Pelcman, M.; Jansson, K.; Lindstroem, S.; Wallberg, H.; Classon, B.; Rydergard, C.; Vrang, L.; Hamelink, E.; Hallberg, A.; Rosenquist, S.; Samuelsson, B. Novel potent macrocyclic inhibitors of the hepatitis C virus NS3 protease: use of cyclopentane and cyclopentene P2-motifs (2007), Bioorg. Med. Chem., 15, 7184-7202.
[Thorstensson 2007] Thorstensson, F.; Wangsell, F.; Kvarnstroem, I.; Vrang, L.; Hamelink, E.; Jansson, K.; Hallberg, A.; Rosenquist, S.; Samuelsson, B. Synthesis of novel potent hepatitis C virus NS3 protease inhibitors: discovery of 4-hydroxy-cyclopent-2-ene-1,2-dicarboxylic acid as a N-acyl-L-hydroxyproline bioisostere (2007), Bioorg. Med. Chem., 15, 827-838.
[Venkatraman 2007] Venkatraman, S.; Njoroge, F.G. Macrocyclic inhibitors of HCV NS3-4A protease: design and structure activity relationship (2007), Curr. Top. Med. Chem., 7, 1290-1301.
[Zhou 2007] Zhou, Y.; Mueh, U.; Hanzelka, B.L.; Bartels, D.J.; Wei, Y.; Rao, B.G.; Brennan, D.L.; Tigges, A.M.; Swenson, L.; Kwong, A.D.; Lin, C. Phenotypic and structural analyses of hepatitis C virus NS3 protease Arg155 variants: sensitivity to telaprevir (VX-950) and interferon alpha (2007), J. Biol. Chem., 282, 22619-22628.
[Lenz 2010] Lenz, O.; Verbinnen, T.; Lin, T.I.; Vijgen, L.; Cummings, M.D.; Lindberg, J.; Berke, J.M.; Dehertogh, P.; Fransen, E.; Scholliers, A.; Vermeiren, K.; Ivens, T.; Raboisson, P.; Edlund, M.; Storm, S.; Vrang, L.; de Kock, H.; Fanning, G.C.; Simmen, K.A. In vitro resistance profile of the hepatitis C virus NS3/4A protease inhibitor TMC435 (2010), Antimicrob. Agents Chemother., 54, 1878-1887.
[Liverton 2010] Liverton, N.J.; Carroll, S.S.; Dimuzio, J.; Fandozzi, C.; Graham, D.J.; Hazuda, D.; Holloway, M.K.; Ludmerer, S.W.; McCauley, J.A.; McIntyre, C.J.; Olsen, D.B.; Rudd, M.T.; Stahlhut, M.; Vacca, J.P. MK-7009, a potent and selective inhibitor of hepatitis C virus NS3/4A protease (2010), Antimicrob. Agents Chemother., 54, 305-311.
[Massariol 2010] Massariol, M.J.; Zhao, S.; Marquis, M.; Thibeault, D.; White, P.W. Protease and helicase activities of hepatitis C virus genotype 4, 5, and 6 NS3-NS4A proteins (2010), Biochem. Biophys. Res. Commun., 391, 692-697.
[Thibeault 2009] Thibeault, D.; Massariol, M.J.; Zhao, S.; Welchner, E.; Goudreau, N.; Gingras, R.; Llinas-Brunet, M.; White, P.W. Use of the fused NS4A peptide-NS3 protease domain to study the importance of the helicase domain for protease inhibitor binding to hepatitis C virus NS3-NS4A (2009), Biochemistry, 48, 744-753.
[Jiang 2013] Jiang, M.; Mani, N.; Lin, C.; Ardzinski, A.; Nelson, M.; Reagan, D.; Bartels, D.; Zhou, Y.; Nicolas, O.; Rao, B.G.; Mueh, U.; Hanzelka, B.; Tigges, A.; Rijnbrand, R.; Kieffer, T.L. In vitro phenotypic characterization of hepatitis C virus NS3 protease variants observed in clinical studies of telaprevir (2013), Antimicrob. Agents Chemother., 57, 6236-6245.
[Bondada 2013] Bondada, L.; Rondla, R.; Pradere, U.; Liu, P.; Li, C.; Bobeck, D.; McBrayer, T.; Tharnish, P.; Courcambeck, J.; Halfon, P.; Whitaker, T.; Amblard, F.; Coats, S.J.; Schinazi, R.F. Azetidines and spiro azetidines as novel P2 units in hepatitis C virus NS3 protease inhibitors (2013), Bioorg. Med. Chem. Lett., 23, 6325-6330.
[Meeprasert 2014] Meeprasert, A.; Hannongbua, S.; Rungrotmongkol, T. Key binding and susceptibility of NS3/4A serine protease inhibitors against hepatitis C virus (2014), J. Chem. Inf. Model., 54, 1208-1217.
[Brenndoerfer 2014] Brenndoerfer, E.D.; Brass, A.; Karthe, J.; Ahlen, G.; Bode, J.G.; Saellberg, M. Cleavage of the T cell protein tyrosine phosphatase by the hepatitis C virus nonstructural 3/4A protease induces a Th1 to Th2 shift reversible by ribavirin therapy (2014), J. Immunol., 192, 1671-1680.
[Belfrage 2016] Belfrage, A.K.; Abdurakhmanov, E.; Kerblom, E.; Brandt, P.; Oshalim, A.; Gising, J.; Skogh, A.; Neyts, J.; Danielson, U.H.; Sandstroem, A. Discovery of pyrazinone based compounds that potently inhibit the drug-resistant enzyme variant R155K of the hepatitis C virus NS3 protease (2016), Bioorg. Med. Chem., 24, 2603-2620 .